Organism: Homo sapiens
EC: 1.14.11.33, 1.14.11.54
Location: Nucleus; Cytoplasm
General function: Involved in oxidoreductase activity
Specific function: Dioxygenase that repairs alkylated DNA containing 1- methyladenine and 3-methylcytosine by oxidative demethylation. Has a strong preference for single-stranded DNA. May also act on RNA. Requires molecular oxygen, alpha-ketoglutarate and iron
Domains: 2OG-FeII_Oxy (PF03171)

## Associated metabolites
Fe2+; 2-Ketobutyric acid; Ascorbic acid (PMID 17139284, 17016423)

## Gene Ontology
Function: oxidoreductase activity; catalytic activity

## References
PMID 15489334, PMID 16554811, PMID 12486230, PMID 12594517, PMID 16174769, PMID 17979886, PMID 16858410

Protein: Alpha-ketoglutarate-dependent dioxygenase alkB homolog 3 (gene ALKBH3, UniProt Q96Q83, HMDBP08669, locus 11p11.2); also called Alkylated DNA repair protein alkB homolog 3, DEPC-1, Prostate cancer antigen 1